Regulator: HDAC1 (histone deacetylase 1) (part 2 of 2)
Species: Homo sapiens
Database: CollecTRI2
Regulator class: transcription cofactor
Content: signed links from curated resources and from text mining of abstracts (ExTRI2); counts in brackets are statements of an increase or a decrease

Repressed targets, continued:
- MAGEA11: ExTRI2; PMID 29423052
- MAP2K3: ExTRI2; PMID 28249877
- MAPK1 (mitogen-activated protein kinase 1): ExTRI2 (2 up, 1 down); PMID 24614941, 29782850
- MARCKS: ExTRI2 (0 up, 4 down); PMID 33337986, 30918008
- MAT1A (methionine adenosyltransferase 1A): ExTRI2 (0 up, 2 down); PMID 37230466
- MCL1: ExTRI2 (0 up, 2 down); PMID 35104240, 28186506, 32305283, 24234443
- MDM2: ExTRI2 (1 up, 2 down); PMID 12426395, 36881716, 23437037
- MDM4: ExTRI2; PMID 22154511
- MEG3 (maternally expressed 3): ExTRI2; PMID 35257481
- MET: ExTRI2 (1 up, 3 down); PMID 33151304, 35188360
- METTL16: ExTRI2 (0 up, 2 down); PMID 33143367
- MIR182: ExTRI2 (0 up, 2 down); PMID 35289769, 26858310
- MIR199A2: ExTRI2 (0 up, 2 down); PMID 31754335
- MIR200B: ExTRI2 (0 up, 4 down); PMID 35864549, 25279705
- MIR326: ExTRI2 (0 up, 3 down); PMID 32743904
- MIR34A: ExTRI2 (0 up, 11 down); PMID 26035691, 34465322, 30071534, 31830533, 27077950, 31349837
- MIR410: ExTRI2; PMID 33505958
- MIR548AN (microRNA 548an): ExTRI2 (0 up, 2 down); PMID 27353169
- MLH1: ExTRI2 (0 up, 2 down); PMID 35452995, 21496237
- MLIP: ExTRI2; PMID 20571512
- MME: ExTRI2, GOA (3 up, 4 down); PMID 19057576, 24947680, 28186506, 33414424, 21559427, 20961856, 26376806, 24289518
- MMP1: ExTRI2 (0 up, 2 down); PMID 19531758
- MMP13: ExTRI2 (1 up, 1 down); PMID 20579762, 19437536, 28944862
- MMP28: ExTRI2, TRRUST (0 up, 3 down); PMID 20144149, 25606026
- MMP9: ExTRI2, TRRUST (4 up, 7 down); PMID 22879913, 31861435, 38002971, 31168029, 28624794, 29107105, 34772908, 37745794 and 3 more
- MS4A1: ExTRI2 (0 up, 2 down); PMID 19769942, 32482755
- MSH3: ExTRI2; PMID 35452995
- MSX1 (msh homeobox 1): ExTRI2; PMID 11115394
- MT1X: ExTRI2; PMID 23223453
- MTA1: ExTRI2; PMID 30013189
- MUC22: ExTRI2; PMID 33786615
- MYB: ExTRI2; PMID 34551306
- MYC: ExTRI2 (3 up, 7 down); PMID 23498780, 30071534, 34551306, 16510874, 15304350, 24951594, 17786314, 16173081 and 3 more
- MYF5: ExTRI2; PMID 34337906
- MYOD1: ExTRI2; PMID 11285237, 22242125, 34337906
- MYOG (myogenin): ExTRI2 (0 up, 3 down); PMID 12578986, 23092676, 19661918, 19949307
- NANOG: ExTRI2 (1 up, 1 down); PMID 26416882, 37066171, 22156375, 24059348
- NEAT1: ExTRI2; PMID 37365156
- NEFH: ExTRI2; PMID 19457133
- NEUROG3 (neurogenin 3): ExTRI2; PMID 28903350
- NFE2L2: ExTRI2 (0 up, 2 down); PMID 32848758, 31204637
- NFKB2: ExTRI2; PMID 29313809
- NFKBIA: ExTRI2 (0 up, 2 down); PMID 15811852, 33981482
- NGFR: ExTRI2 (0 up, 2 down); PMID 21123453, 32712736
- NKX2-5: ExTRI2 (1 up, 2 down); PMID 18851995, 32019948
- NLRP3: ExTRI2 (1 up, 2 down); PMID 37207962, 35982796, 33526073
- NODAL: ExTRI2; PMID 25904100
- NOS2: ExTRI2 (0 up, 3 down); PMID 29645094, 23824843, 22772764
- NOS3: ExTRI2, TRRUST (2 up, 1 down); PMID 22848708, 15722551, 24323315, 34264338
- NPPB (natriuretic peptide B): ExTRI2 (0 up, 2 down); PMID 32951004, 26704971
- NPR1: ExTRI2; PMID 24451378
- NPY: ExTRI2; PMID 33566202, 37382754
- NR0B2: ExTRI2 (0 up, 2 down); PMID 27735939, 35752008
- NR1H4: ExTRI2; PMID 25043739
- NR4A1: ExTRI2 (1 up, 1 down); PMID 36653355, 20438716, 33421904, 34924813
- NR4A2: ExTRI2; PMID 33679321, 35501151
- NR4A3: ExTRI2; PMID 25451221, 33421904
- NT5E: ExTRI2 (0 up, 2 down); PMID 33555624
- NTRK1: ExTRI2 (0 up, 3 down); PMID 31648544, 17353261, 21123453
- NTRK2: ExTRI2 (1 up, 1 down); PMID 31308194
- NUMB: ExTRI2; PMID 37760477
- OGA: ExTRI2; PMID 28302723
- OPRM1 (opioid receptor mu 1): ExTRI2 (0 up, 3 down); PMID 18950606, 34803588
- P4HB (prolyl 4-hydroxylase subunit beta): ExTRI2 (0 up, 2 down); PMID 36951067
- PARP1: ExTRI2 (0 up, 5 down); PMID 28842672, 29306194, 29622785, 30414852
- PAX5: ExTRI2; PMID 36685499
- PAX6: ExTRI2 (0 up, 2 down); PMID 29093634, 27871855
- PCK1: ExTRI2; PMID 25043739
- PCNA (proliferating cell nuclear antigen): ExTRI2, TRRUST (0 up, 3 down); PMID 9650586, 18691180, 32549181
- PCYT1A: ExTRI2; PMID 16484221
- PDE4D: ExTRI2 (2 up, 3 down); PMID 34179318, 30900165
- PDGFA: ExTRI2; PMID 15668237
- PDGFD (platelet derived growth factor D): ExTRI2 (0 up, 4 down); PMID 19843519, 20617571
- PDGFRA: ExTRI2; PMID 22322974
- PDGFRB: ExTRI2 (1 up, 1 down); PMID 29845424, 18697203
- PDLIM3: ExTRI2; PMID 31054509
- PER2: ExTRI2; PMID 30343691, 30338063, 24413057
- PFKM: ExTRI2; PMID 35804014
- PGAM1: ExTRI2; PMID 34987057
- PGK1: ExTRI2; PMID 34987057
- PGP: ExTRI2; PMID 22154511
- PGR: ExTRI2; PMID 9223281
- PHB1: TRRUST; PMID 21152868
- PKM: ExTRI2; PMID 34987057
- PLA2G4A (phospholipase A2 group IVA): ExTRI2; PMID 16467083
- PLAU: ExTRI2 (2 up, 2 down); PMID 17923479, 22797919
- POU2F2: ExTRI2; PMID 38206773
- POU5F1: ExTRI2, TRRUST (1 up, 7 down); PMID 22867868, 37066171, 22156375, 22860916, 24190971, 24059348, 23451132
- PPARD (peroxisome proliferator activated receptor delta): ExTRI2 (0 up, 2 down); PMID 36230720, 16166081, 11940654
- PPARG: ExTRI2 (2 up, 8 down); PMID 18619497, 32206061, 27941310, 22610404, 16204956, 21926264, 35883192, 34450266 and 3 more
- PPARGC1A (PPARG coactivator 1 alpha): ExTRI2 (1 up, 3 down); PMID 23564453, 37640195, 26733201, 25043739, 37266748
- PPP2R3A: ExTRI2; PMID 29472538
- PPP3CA: ExTRI2 (0 up, 2 down); PMID 35159343
- PRAP1: ExTRI2 (1 up, 1 down); PMID 19165610
- PREX1: ExTRI2 (0 up, 2 down); PMID 21636851
- PRKAA2: ExTRI2; PMID 22318606, 35390516
- PRKCD: ExTRI2 (1 up, 1 down); PMID 25015091, 24449838
- PRKRA: ExTRI2; PMID 31135270
- PROM1 (prominin 1): ExTRI2; PMID 26539911
- PROX1: ExTRI2 (0 up, 4 down); PMID 38206773
- PSIP1: ExTRI2, TRRUST; PMID 23386123
- PSMD10: ExTRI2 (0 up, 4 down); PMID 23172628
- PTEN: ExTRI2 (0 up, 6 down); PMID 23104175, 30814496, 26686089, 33194023
- PTGES (prostaglandin E synthase): ExTRI2; PMID 21983014
- PTHLH: ExTRI2; PMID 35707355
- PTK2: ExTRI2; PMID 30026862
- PTPA: ExTRI2 (0 up, 2 down); PMID 24692537, 35977927
- PTPN6: ExTRI2 (0 up, 2 down); PMID 28480959, 15870198, 17540846
- PVALB: ExTRI2 (0 up, 3 down); PMID 27534825
- RARB: ExTRI2, TRRUST (0 up, 4 down); PMID 14731134, 31487270, 35406744
- RB1 (RB transcriptional corepressor 1): ExTRI2; PMID 21496237
- RBL2: ExTRI2; PMID 15077161
- RBPJ: ExTRI2; PMID 30916347
- RECK: ExTRI2, TRRUST (1 up, 11 down); PMID 20442303, 16377629, 15093608, 20080132, 26083726, 25885317, 27714131, 24532189
- RECQL4: ExTRI2, TRRUST (0 up, 2 down); PMID 15674334
- RELB (RELB proto-oncogene, NF-kB subunit): ExTRI2; PMID 17367745
- RELN: ExTRI2, TRRUST, SIGNOR (0 up, 5 down); PMID 19029285
- RGS10: ExTRI2, TRRUST (0 up, 2 down); PMID 24475290, 28031332
- RHOB: ExTRI2, TRRUST (2 up, 5 down); PMID 13679859, 21565167, 16909123, 20683666, 26206775, 25548921
- RPP14: ExTRI2; PMID 24470334
- RUNX2: ExTRI2 (2 up, 8 down); PMID 22422618, 25405810, 30008697, 35036166, 28119431, 31054509, 33516884, 31395086
- RUNX3: ExTRI2, TRRUST (2 up, 7 down); PMID 18850007, 18430739, 22274925, 31308194
- S100A6: ExTRI2; PMID 26758364
- S100A9: ExTRI2 (0 up, 2 down); PMID 35265209
- SERGEF: ExTRI2 (0 up, 3 down); PMID 32641996
- SERPINB2: ExTRI2; PMID 37884951, 16397580
- SERPINB5: ExTRI2, TRRUST, GOA, SIGNOR (0 up, 5 down); PMID 10709100, 23770133, 18247378
- SETD1A: ExTRI2; PMID 32663628
- SIRT1: ExTRI2 (2 up, 4 down); PMID 23564453, 21638299, 30016403, 25043739
- SIRT2: ExTRI2; PMID 21669943
- SIRT6: ExTRI2; PMID 25816777
- SKP2: ExTRI2; PMID 16883603, 17635519
- SLC15A1: ExTRI2 (0 up, 2 down); PMID 34031358
- SLC27A5: ExTRI2; PMID 36191460
- SLC2A1 (solute carrier family 2 member 1): ExTRI2 (0 up, 2 down); PMID 36951067
- SLC30A3: ExTRI2; PMID 33715270
- SLC47A2: ExTRI2; PMID 30951404
- SLC5A5: ExTRI2; PMID 15919754
- SLC6A3: ExTRI2 (0 up, 2 down); PMID 25963949, 21922608
- SLC6A4: ExTRI2 (0 up, 4 down); PMID 26024595
- SLC8A1: ExTRI2 (0 up, 2 down); PMID 25972164, 19638401, 26704971
- SMAD3: ExTRI2; PMID 26354229, 28598443
- SMAD7 (SMAD family member 7): ExTRI2, TRRUST; PMID 24369345
- SMARCA2: ExTRI2; PMID 27188282
- SMARCA4: ExTRI2; PMID 35433496
- SMO: ExTRI2; PMID 32743904
- SNAI1: ExTRI2 (3 up, 4 down); PMID 30858153, 20676135, 28624794, 26764010, 28779562, 29917299, 26199140
- SNAI2 (snail family transcriptional repressor 2): ExTRI2, TRRUST, SIGNOR (1 up, 15 down); PMID 18588516, 34738621, 32850856, 31165775, 25434997, 27486982, 25086032, 26619963 and 4 more
- SNAI3: ExTRI2; PMID 32203224
- SOCS3: ExTRI2 (1 up, 1 down); PMID 19422799, 26794444
- SOD2: ExTRI2; PMID 12083788
- SOD3: ExTRI2 (1 up, 2 down); PMID 28751803, 29842805
- SOX11: ExTRI2 (1 up, 1 down); PMID 30530749
- SOX18: ExTRI2; PMID 35991176
- SOX2: ExTRI2 (1 up, 2 down); PMID 37066171, 24190971, 28300292
- SP1: TRRUST; PMID 21636851
- SP7: ExTRI2; PMID 16728531, 37686441
- SPI1: ExTRI2 (4 up, 1 down); PMID 28572446, 35871293
- SPP1: ExTRI2, TRRUST (2 up, 4 down); PMID 20609221, 22422937, 21972143, 18410224
- SQSTM1: ExTRI2; PMID 33674559
- SREBF1: ExTRI2 (2 up, 3 down); PMID 33922983, 32528830
- SREBF2: ExTRI2; PMID 14765107
- STAR: ExTRI2, NTNU Curated (0 up, 2 down); PMID 17702849, 16109738
- STAT1: ExTRI2 (1 up, 2 down); PMID 16878149, 28964722, 37052505
- STAT3: ExTRI2, TRRUST (1 up, 2 down); PMID 18611949, 21465537, 21957129
- STX1A: ExTRI2; PMID 26391271
- TAGLN: ExTRI2 (0 up, 2 down); PMID 32324261
- TAS2R64P: ExTRI2 (0 up, 2 down); PMID 19581286
- TBX21: ExTRI2; PMID 28232831
- TCEAL1 (transcription elongation factor A like 1): ExTRI2; PMID 34245919
- TCF4 (transcription factor 4): ExTRI2; PMID 17640524
- TERT: ExTRI2, TRRUST (0 up, 3 down); PMID 19587703, 17548428, 26575952, 29093634, 24273171, 25043739, 33483600
- TET2: ExTRI2; PMID 31943063
- TFAM (transcription factor A, mitochondrial): ExTRI2; PMID 37266748
- TFF1: TRRUST; PMID 19581286
- TGFBR2: ExTRI2 (1 up, 1 down); PMID 12750289, 15647279
- TGM2: ExTRI2 (0 up, 2 down); PMID 18003922
- TH: ExTRI2 (0 up, 3 down); PMID 16731528, 21922608, 25641682
- TIMP1: ExTRI2 (2 up, 2 down); PMID 29285138, 34465322
- TJP2: ExTRI2; PMID 17881732
- TLL1: ExTRI2; PMID 27622813
- TLR4: ExTRI2; PMID 26675260, 30857550
- TMED2: ExTRI2; PMID 20300007
- TMEFF2: ExTRI2; PMID 24919179
- TNF: ExTRI2 (2 up, 4 down); PMID 33820818, 27260954, 15743782, 29896413, 31271872, 36120375, 37745794
- TNFRSF1A: ExTRI2; PMID 26078221
- TNFSF4: ExTRI2; PMID 28074529
- TNFSF9: ExTRI2; PMID 28074529
- TNNI3: ExTRI2; PMID 33378032, 28382690
- TNXB: ExTRI2 (1 up, 1 down); PMID 18588874
- TP53: ExTRI2, TRRUST (8 up, 17 down); PMID 15130752, 28791750, 23564453, 22266186, 19531758, 31830533, 16204956, 11283670 and 18 more
- TP53BP2: ExTRI2 (0 up, 4 down); PMID 31830533, 29890207
- TP73 (tumor protein p73): ExTRI2; PMID 12789260, 23362263
- TTN: ExTRI2 (0 up, 2 down); PMID 32889570
- TULP3: ExTRI2; PMID 33187986
- TXN (thioredoxin): ExTRI2 (0 up, 2 down); PMID 34356388
- TXNIP (thioredoxin interacting protein): ExTRI2, TRRUST (0 up, 4 down); PMID 19351825, 31043707, 20680488
- UBE2D3: ExTRI2, SIGNOR (0 up, 4 down); PMID 21044962
- UCP1 (uncoupling protein 1): ExTRI2; PMID 26733201, 37640195
- UCP3 (uncoupling protein 3): ExTRI2; PMID 12843208
- UGDH: ExTRI2 (0 up, 2 down); PMID 32767431
- USP11: ExTRI2; PMID 31993801
- UVRAG: ExTRI2 (0 up, 3 down); PMID 29277783
- VAV3: ExTRI2 (2 up, 1 down); PMID 33221374
- VDR: ExTRI2, SIGNOR (0 up, 4 down); PMID 18485278
- VEGFA: ExTRI2 (5 up, 3 down); PMID 23217559, 28392885, 17343577, 36230720, 25762635, 27714131, 28651835
- VEGFC (vascular endothelial growth factor C): ExTRI2, GOA (0 up, 2 down); PMID 18974119
- VSIG2: ExTRI2 (0 up, 3 down); PMID 36951067
- VSX2: ExTRI2; PMID 28028172
- WT1 (WT1 transcription factor): ExTRI2; PMID 36396626
- XAF1: ExTRI2 (1 up, 1 down); PMID 30551877
- XIAP: ExTRI2; PMID 26593250, 24563225
- YY1 (YY1 transcription factor): ExTRI2 (1 up, 1 down); PMID 28489564, 16170350
- ZEB1: ExTRI2; PMID 29778661, 26199140

Targets with no sign in the literature, given a negative sign by the database's default rules (122):
- ABCC1 (ATP binding cassette subfamily C member 1 (ABCC1 blood group)): ExTRI2; PMID 31358016
- ANO1 (anoctamin 1): ExTRI2; PMID 25232193
- APOC3 (apolipoprotein C3): ExTRI2, TRRUST; PMID 20516075, 17996965
- ATG7 (autophagy related 7): ExTRI2; PMID 30913399
- ATP2A2 (ATPase sarcoplasmic/endoplasmic reticulum Ca2+ transporting 2): ExTRI2; PMID 30286210
- BIRC5 (baculoviral IAP repeat containing 5): ExTRI2, TRRUST; PMID 17124180, 34798471
- BMP4 (bone morphogenetic protein 4): ExTRI2; PMID 37870675, 36230720
- BUB1B (BUB1 mitotic checkpoint serine/threonine kinase B): ExTRI2; PMID 17464181
- CARNMT1 (carnosine N-methyltransferase 1): ExTRI2; PMID 36587730
- CASP2 (caspase 2): ExTRI2; PMID 25360218
- CDC6 (cell division cycle 6): ExTRI2; PMID 19633359
- CLDN1 (claudin 1): ExTRI2; PMID 36230720
- CSF2 (colony stimulating factor 2): ExTRI2; PMID 20579762
- CSH1 (chorionic somatomammotropin hormone 1): ExTRI2; PMID 28944862
- CSN2 (casein beta): ExTRI2; PMID 16772529
- CTAG1A (cancer/testis antigen 1A): ExTRI2; PMID 23312906
- CXCL10 (C-X-C motif chemokine ligand 10): ExTRI2; PMID 35104240, 20579762
- CYP11A1 (cytochrome P450 family 11 subfamily A member 1): ExTRI2; PMID 34454011
- CYP26A1 (cytochrome P450 family 26 subfamily A member 1): ExTRI2; PMID 24821725
- CYP7A1 (cytochrome P450 family 7 subfamily A member 1): ExTRI2; PMID 17920062
- DEPDC1B (DEP domain containing 1B): ExTRI2; PMID 25704760
- DHRS2 (dehydrogenase/reductase 2): ExTRI2; PMID 28944862
- DLG4 (discs large MAGUK scaffold protein 4): ExTRI2; PMID 27668390
- DLX5 (distal-less homeobox 5): ExTRI2; PMID 15608638
- DLX6 (distal-less homeobox 6): ExTRI2; PMID 15608638
- DNAH8 (dynein axonemal heavy chain 8): ExTRI2; PMID 28392145
- EHMT2 (euchromatic histone lysine methyltransferase 2): IntAct; PMID 26028330
- ERCC6 (ERCC excision repair 6, chromatin remodeling factor): ExTRI2; PMID 27231489
- FOSL1 (FOS like 1, AP-1 transcription factor subunit): ExTRI2; PMID 29682593
- FOXC2 (forkhead box C2): ExTRI2; PMID 31367258
- FOXN3 (forkhead box N3): ExTRI2; PMID 36450706
- FPGS (folylpolyglutamate synthase): ExTRI2; PMID 20072153, 20538338
- GAST (gastrin): ExTRI2; PMID 24009751
- GCK (glucokinase): ExTRI2; PMID 25074928
- GDE1 (glycerophosphodiester phosphodiesterase 1): ExTRI2; PMID 35453680
- GDNF (glial cell derived neurotrophic factor): ExTRI2; PMID 21778236
- GPX1 (glutathione peroxidase 1): ExTRI2; PMID 38092960
- GSDMD (gasdermin D): ExTRI2; PMID 35958929
- HIC1 (HIC ZBTB transcriptional repressor 1): ExTRI2; PMID 31923609
- HMGCS1 (3-hydroxy-3-methylglutaryl-CoA synthase 1): TRRUST; PMID 12626711
- HOXA1 (homeobox A1): ExTRI2; PMID 24821725
- HSPA1A (heat shock protein family A (Hsp70) member 1A): ExTRI2; PMID 28944862
- HSPA1B (heat shock protein family A (Hsp70) member 1B): ExTRI2; PMID 22143029
- HTRA1 (HtrA serine peptidase 1): ExTRI2; PMID 16940178
- ID2 (inhibitor of DNA binding 2): ExTRI2; PMID 17630394
- IGF2 (insulin like growth factor 2): ExTRI2; PMID 16940178
- IGF2R (insulin like growth factor 2 receptor): ExTRI2; PMID 26586441
- IL3 (interleukin 3): ExTRI2; PMID 17891169
- JAG1 (jagged canonical Notch ligand 1): ExTRI2; PMID 27171263
- JARID2 (jumonji and AT-rich interaction domain containing 2): ExTRI2; PMID 35345359
- JUNB (JunB proto-oncogene, AP-1 transcription factor subunit): ExTRI2; PMID 16940178
- KDM1A (lysine demethylase 1A): ExTRI2; PMID 27977115
- KIF11 (kinesin family member 11): ExTRI2; PMID 28392145
- KRT18 (keratin 18): ExTRI2; PMID 16982778
- LPL (lipoprotein lipase): ExTRI2; PMID 15713663
- MAD1L1 (mitotic arrest deficient 1 like 1): ExTRI2; PMID 12876282
- MAP1LC3A (microtubule associated protein 1 light chain 3 alpha): ExTRI2; PMID 23866964
- MAPK14 (mitogen-activated protein kinase 14): ExTRI2; PMID 30280780
- MBP (myelin basic protein): ExTRI2; PMID 15695521
- MGMT (O-6-methylguanine-DNA methyltransferase): ExTRI2, TRRUST; PMID 18555750, 20525765, 19596925, 37279651
- MICA (MHC class I polypeptide-related sequence A): ExTRI2, TRRUST; PMID 17625602
- MICB (MHC class I polypeptide-related sequence B): ExTRI2, TRRUST; PMID 17625602
- MIR7-3 (microRNA 7-3): ExTRI2; PMID 28944862
- MSH6 (mutS homolog 6): ExTRI2; PMID 30421914
- MTA3 (metastasis associated 1 family member 3): IntAct; PMID 26028330
- MUC1 (mucin 1, cell surface associated): ExTRI2; PMID 15919722
- MYH11 (myosin heavy chain 11): ExTRI2; PMID 30814129
- MYL1 (myosin light chain 1): ExTRI2; PMID 28944862
- NEUROD2 (neuronal differentiation 2): ExTRI2; PMID 33679321
- NEUROG2 (neurogenin 2): ExTRI2; PMID 30709655
- NFATC1 (nuclear factor of activated T cells 1): ExTRI2; PMID 17442941
- NFKB1 (nuclear factor kappa B subunit 1): ExTRI2, TRRUST; PMID 24448807, 30496041
- NPEPPS (aminopeptidase puromycin sensitive): ExTRI2; PMID 11994312
- OSCAR (osteoclast associated Ig-like receptor): ExTRI2; PMID 17442941
- PCNT (pericentrin): ExTRI2; PMID 36774386
- PDX1 (pancreatic and duodenal homeobox 1): ExTRI2; PMID 18464933
- PEG3 (paternally expressed 3): ExTRI2; PMID 26586441
- PHLDA2 (pleckstrin homology like domain family A member 2): ExTRI2; PMID 32112983
- PLAG1 (PLAG1 zinc finger): ExTRI2; PMID 15640443
- PLAGL1 (PLAG1 like zinc finger 1): ExTRI2; PMID 16940178
- PLAUR (plasminogen activator, urokinase receptor): ExTRI2; PMID 30280780
- POMC (proopiomelanocortin): ExTRI2; PMID 25576055
- POU4F1 (POU class 4 homeobox 1): ExTRI2; PMID 35055045
- PPARA (peroxisome proliferator activated receptor alpha): ExTRI2; PMID 29961332
- PPP1CA (protein phosphatase 1 catalytic subunit alpha): ExTRI2; PMID 10544119
- PRDM1 (PR/SET domain 1): ExTRI2; PMID 36685499
- PRKAA1 (protein kinase AMP-activated catalytic subunit alpha 1): ExTRI2; PMID 24201285
- PTGS1 (prostaglandin-endoperoxide synthase 1): ExTRI2; PMID 38067162
- RAD21 (RAD21 cohesin complex component): ExTRI2; PMID 37164303
- RBBP7 (RB binding protein 7, chromatin remodeling factor): ExTRI2; PMID 25885317
- RETN (resistin): ExTRI2; PMID 20360975
- RFX6 (regulatory factor X6): ExTRI2; PMID 35402865
- RUVBL1 (RuvB like AAA ATPase 1): ExTRI2; PMID 30421914
- S1PR1 (sphingosine-1-phosphate receptor 1): ExTRI2; PMID 29511860
- SCN2A (sodium voltage-gated channel alpha subunit 2): ExTRI2; PMID 14561745
- SCO2 (synthesis of cytochrome C oxidase 2): ExTRI2; PMID 34369624
- SFRP1 (secreted frizzled related protein 1): ExTRI2, TRRUST; PMID 23770846, 21778236
- SLC16A1 (solute carrier family 16 member 1): ExTRI2; PMID 35402865
- SLC17A7 (solute carrier family 17 member 7): ExTRI2; PMID 37266450
- SLC1A2 (solute carrier family 1 member 2): ExTRI2; PMID 32206061
- SLC25A46 (solute carrier family 25 member 46): ExTRI2; PMID 31614134
- SMAD2 (SMAD family member 2): ExTRI2; PMID 26354229
- SOX17 (SRY-box transcription factor 17): ExTRI2; PMID 22984607, 32430053
- STAT5A (signal transducer and activator of transcription 5A): ExTRI2; PMID 31572012
- TBX1 (T-box transcription factor 1): ExTRI2; PMID 21423269, 20129917
- TIGAR (TP53 induced glycolysis regulatory phosphatase): ExTRI2; PMID 34369624
- TNFRSF10A (TNF receptor superfamily member 10a): ExTRI2, TRRUST; PMID 18408217
- TNFRSF10B (TNF receptor superfamily member 10b): ExTRI2; PMID 15964798, 16123594
- TOP2A (DNA topoisomerase II alpha): ExTRI2; PMID 11062478
- TP63 (tumor protein p63): ExTRI2; PMID 21093383
- TRPC3 (transient receptor potential cation channel subfamily C member 3): ExTRI2; PMID 24165580
- TRPC6 (transient receptor potential cation channel subfamily C member 6): ExTRI2; PMID 24165580
- TTR (transthyretin): ExTRI2; PMID 24528201
- TUBGCP2 (tubulin gamma complex component 2): ExTRI2; PMID 36774386
- TUG1 (taurine up-regulated 1): ExTRI2; PMID 32467232
- VGF (VGF nerve growth factor inducible): ExTRI2; PMID 35762443
- WNT3A (Wnt family member 3A): ExTRI2; PMID 33516884
- XDH (xanthine dehydrogenase): ExTRI2; PMID 22245780
- XRCC1 (X-ray repair cross complementing 1): ExTRI2; PMID 30414852
- ZBTB7A (zinc finger and BTB domain containing 7A): ExTRI2; PMID 25875864
- ZEB2 (zinc finger E-box binding homeobox 2): ExTRI2; PMID 26199140
- ZMYND8 (zinc finger MYND-type containing 8): ExTRI2; PMID 28232094
